# SO0734 regulon

Organism: Shewanella sp W3-18-1
Source: RegPrecise 3
Regulator type: Transcription factor
Regulation mode: repressor
Size: 2 genes in 1 operons
Method: comparative genomics reconstruction; positions are relative to the first gene's start codon

Regulated operons:
- SO0734-SO0735. Site: TTACTGTGTG-(11)-TTGCTGTGTA at -75 (score 10). Genes: SO0734 (Sputw3181_3480): Transcriptional regulator, PadR family; SO0735 (Sputw3181_3479): hypothetical inner membrane protein.

Regulator family: PadR
Regulator locus tag: Sputw3181_3480
Regulog: SO0734 - Shewanellaceae
